DTMP biosynthesis via salvage pathway in Shigella sonnei (strain Ss046)

Class: Pyrimidine metabolism

Sub-pathway: dTMP from thymine
Step 1 of 2: Thymidine phosphorylase, gene deoA (SSON_4533), UniProt Q3YU11, EC 2.4.2.4
  thymidine + phosphate = 2-deoxy-alpha-D-ribose 1-phosphate + thymine [RHEA:16037]
  Evidence for the pathway: by sequence model
